Structural Basis of the Promiscuous Inhibitor Susceptibility of E. coli LpxC
Structural Basis of the Promiscuous Inhibitor Susceptibility of E. coli LpxC. Chul-Jin Lee, et al. ACS Chem Biol. ;9(1):237-246. PMC3947053, F1

(A) LpxC is an essential enzyme that catalyzes the first irreversible step of lipid A biosynthesis. (B) Representative LpxC inhibitors show distinct stereochemistry at the Cα position next to the hydroxamate group.

Candidate Mus musculus genes, from OCR of the figure and alias matching: oh, dp, rh
